A compound

[Properties]
Formula: C19H20O7
Exact mass: 360.1209
Mol weight: 360.36

[Classification]
Lipids > PR  Prenol lipids > PR01 Isoprenoids > PR0103 C15 isoprenoids (sesquiterpenes) > PR010309 Germacrane sesquiterpenoids
Phytochemical compounds > Terpenoids > Sesquiterpenoids (C15) > Germacrenes

This compound is Elephantopin.
KEGG compound C09403

[Cross-references]
CAS: 13017-11-3
PubChem: 11594
LIPIDMAPS: LMPR0103090004
KNApSAcK: C00000312
NIKKAJI: J15.798H
